Yap haploinsufficiency leads to Müller cell dysfunction and late-onset cone dystrophy
Yap haploinsufficiency leads to Müller cell dysfunction and late-onset cone dystrophy. Christel Masson, et al. Cell Death Dis. 2020 Aug;11(8):631. PMC7429854, F8

Our results revealed the occurrence of a TAZ compensatory mechanism in postnatal Yap+/− retina, i.e., the decreased of Yap expression (red arrow) is accompanied by an increase of Taz expression (green arrow), that results in the upregulation of YAP/TAZ target gene expression. Our data suggest that this leads to prolonged proliferation of postnatal retinal progenitor cells, and that this phenotype may likely result from EGFR pathway potentiation. In the adult Yap+/− retina, the compensatory mechanism is no longer effective, and YAP/TAZ target genes expression is diminished. Under such conditions, one Yap allele deletion progressively leads to impaired Müller cell homoeostasis. We propose that this may, at least in part, contribute to impaired cone-specific visual cycle and therefore to the cone dystrophy observed in aged Yap+/− mice. RTKs Receptor tyrosine kinases. This figure was created with some schemas from ©BioRender—biorender.com.

Text mining of the figure suggests these Homo sapiens genes: EGFR, HBEGF, NRG1, AQP4
Text mining of the figure suggests these Mus musculus genes: Egfr, Hbegf, Nrg1, Aqp4
